RPL26: innate immunity interactions
Curated in InnateDB. Organism: Homo sapiens.

- RNF2 interacts with RPL26 (physical association). anti bait coimmunoprecipitation, epithelial cell, prostate gland, PMID 24457600; affinity chromatography technology, PMID 24457600
- ZNF317 interacts with RPL26 (physical association). anti tag coimmunoprecipitation, epithelial cell, embryonic kidney cell line, PMID 26186194